Organism: Homo sapiens
Source: DisGeNet, disease

Members (2):
MAML3, PAX3

Category: Sinonasal undifferentiated carcinoma